Possible Homo sapiens genes, matched automatically to the figure's text: SMAD1, SMAD2, SMAD3, SMAD5, SMAD4, SMAD6, SMAD7

Caption: Activation of TGF-β/Smad and BMP/Smad pathways leading to Smad -mediated gene expression.
Paper: The Smad Dependent TGF-β and BMP Signaling Pathway in Bone Remodeling and Therapies. Ming-Li Zou, et al. Front Mol Biosci. 2021;8:593310. PMC8131681, F1
Pathway figure: Smad Dependent TGFB and BMP Signaling Pathway in Bone Remodeling and Therapies
